EXT2: pathway-derived functional interactions
Reactome functional interaction network. Organism: Homo sapiens.

EXT2 acts on [catalysis] AGRN, GPC1, GPC2, GPC3, GPC4, GPC5, GPC6, HSPG2, SDC1, SDC2, SDC3, SDC4.
EXT2 is acted on by [expression control] CTCF.
EXT2 is functionally linked, without direction, to [same complex] EXT1.